EC 4.1.2.13: fructose-bisphosphate aldolase (BRENDA) (part 2 of 9)
Reaction: D-fructose 1,6-bisphosphate = glycerone phosphate + D-glyceraldehyde 3-phosphate

Bais, R.; James, H.M.; Rofe, A.M.; Conyers, A.J. The purification and properties of human liver ketohexokinase. A role for ketohexokinase and fructose-bisphosphate aldolase in the metabolic production of oxalate from xylitol (1985), Biochem. J., 230, 53-60.
Organisms: Homo sapiens
Substrates and products: D-fructose 1,6-bisphosphate -> glycerone phosphate + D-glyceraldehyde 3-phosphate; D-Fructose 1-phosphate -> Glycerone phosphate + D-glyceraldehyde (99% of the activity with fructose 1,6-diphosphate); D-Xylulose 1-phosphate -> ? (110% of the activity with fructose 1,6-diphosphate)
Inhibitors (-): ADP; ascorbic acid; ATP; erythrose 4-phosphate; fructose 6-phosphate; glucose 1-phosphate; glucose 6-phosphate; Glycerol 2,3-diphosphate; glyoxylate; IMP; ribose 5-phosphate
KM: 0.0016 mM for D-Xylulose 1-phosphate; 0.0037 mM for D-fructose 1,6-bisphosphate; 2 mM for fructose 1-phosphate
Source tissue: brain; heart; kidney; liver; muscle
Purification: partial

Schnarrenberger, C.; Kruger, I. Distinction between cytosol and chloroplast fructose-bisphosphate aldolases from pea, wheat, and corn leaves (1986), Plant Physiol., 80, 301-304.
Organisms: Pisum sativum, Spinacia oleracea, Triticum aestivum, Zea mays
Substrates and products: D-fructose 1,6-bisphosphate -> glycerone phosphate + D-glyceraldehyde 3-phosphate [Triticum aestivum, Spinacia oleracea, Pisum sativum, Zea mays]; D-Fructose 1-phosphate -> Glycerone phosphate + D-glyceraldehyde [Triticum aestivum, Spinacia oleracea, Pisum sativum, Zea mays]
KM: 0.0011 mM for D-fructose 1,6-bisphosphate (cytosolic enzyme) [Triticum aestivum]; 0.0016 mM for D-fructose 1,6-bisphosphate (cytosolic enzyme) [Pisum sativum]; 0.002 mM for D-fructose 1,6-bisphosphate (cytosolic enzyme) [Zea mays]; 0.0023 mM for D-fructose 1,6-bisphosphate (cytosolic enzyme) [Spinacia oleracea]; 0.008 mM for D-fructose 1,6-bisphosphate (chloroplastic enzyme) [Zea mays]; 0.0083 mM for D-fructose 1,6-bisphosphate (chloroplastic enzyme) [Triticum aestivum]; 0.0091 mM for D-fructose 1,6-bisphosphate (chloroplastic enzyme) [Pisum sativum]; 0.0103 mM for fructose 1-phosphate (chloroplastic enzyme) [Triticum aestivum]; 0.6 mM for fructose 1-phosphate (chloroplastic enzyme) [Triticum aestivum]; 1 mM for fructose 1-phosphate (cytosolic enzyme) [Pisum sativum]; 1.4 mM for fructose 1-phosphate (cytosolic enzyme) [Zea mays]; 1.6 mM for fructose 1-phosphate (chloroplastic enzyme) [Pisum sativum]; 1.7 mM for fructose 1-phosphate (chloroplastic enzyme) [Spinacia oleracea, Zea mays]; 1.7 mM for fructose 1-phosphate (cytosolic enzyme) [Triticum aestivum]; 2.3 mM for fructose 1-phosphate (cytosolic enzyme) [Spinacia oleracea]
Localisation: chloroplast [Triticum aestivum, Spinacia oleracea, Pisum sativum, Zea mays]; cytosol [Triticum aestivum, Spinacia oleracea, Pisum sativum, Zea mays]
Source tissue: leaf [Triticum aestivum, Spinacia oleracea, Pisum sativum, Zea mays]

Jacobshagen, S.; Schnarrenberger, C. Two class I aldolases in the green alga Chara foetida (Charophyceae) (1988), Plant Physiol., 87, 78-82.
Organisms: Chara vulgaris
Substrates and products: D-fructose 1,6-bisphosphate -> glycerone phosphate + D-glyceraldehyde 3-phosphate
KM: 0.00065 mM for D-fructose 1,6-bisphosphate (enzyme form I); 0.0134 mM for D-fructose 1,6-bisphosphate (enzyme form II)
Specific activity: 3.2 µmol/min/mg (enzyme form I); 4.8 µmol/min/mg (enzyme form II)
Subunits: x * 35000, enzyme form I, SDS-PAGE; x * 37000, enzyme form II, SDS-PAGE
Molecular weight: 35000 Da (x * 35000, enzyme form I, SDS-PAGE); 37000 Da (x * 37000, enzyme form II, SDS-PAGE)
Purification: enzyme form I and II

Pagliaro, L.; Taylor, D.L. Aldolase exists in both the fluid and solid phases of cytoplasm (1988), J. Cell Biol., 107, 981-991.
Organisms: Oryctolagus cuniculus
Natural substrates and products: the partitioning of EC 4.1.2.13 and other glycolytic enzymes, between the fluid and solid phases of cytoplasm can play a fundamental role in the control of glycolysis, the organization of cytoplasm, and cell motility
Substrates and products: D-fructose 1,6-bisphosphate -> glycerone phosphate + D-glyceraldehyde 3-phosphate
Localisation: cytoplasm
Source tissue: muscle

Gross, W.; Lenze, D.; Nowitzki, U.; Weiske, J.; Schnarrenberger, C. Characterization, cloning, and evolutionary history of the chloroplast and cytosolic class I aldolases of the red alga Galdieria sulphuraria (1999), Gene, 230, 7-14.
Organisms: Galdieria sulphuraria
Substrates and products: D-fructose 1,6-bisphosphate -> glycerone phosphate + D-glyceraldehyde 3-phosphate; sedoheptulose 1,7-bisphosphate -> glycerone phosphate + D-erythrose 4-phosphate (20% of the activity with D-fructose 1,6-diphosphate)
Metals and ions: K+ (no effect)
Inhibitors (-): EDTA (insensitive)
KM: 0.0056 mM for D-fructose 1,6-bisphosphate (plastidic enzyme); 0.0058 mM for D-fructose 1,6-bisphosphate (cytosolic enzyme)
Localisation: chloroplast; cytosol
Subunits: tetramer (4 * 42000, SDS-PAGE)
Molecular weight: 42000 Da (4 * 42000, SDS-PAGE); 165000 Da (gel filtration)
pH optimum: 8 (broad, plastidic and cytosolic enzyme)
Cloning: cytosolic and plastidic enzyme

Blonski, C.; de Moissac, D.; Perie, J.; Sygusch, J. Inhibition of rabbit muscle aldolase by phosphorylated aromatic compounds (1997), Biochem. J., 323, 71-77.
Organisms: Oryctolagus cuniculus
Reaction and mechanism: D-fructose 1,6-bisphosphate = glycerone phosphate + D-glyceraldehyde 3-phosphate (proton-transfer mechanism involving Lys-229, Glu-187 and Lys-146)
Substrates and products: D-fructose 1,6-bisphosphate -> glycerone phosphate + D-glyceraldehyde 3-phosphate
Inhibitors (-): 2,4-Dihydroxybenzaldehyde 4-phosphate; 4-Hydroxybenzaldehyde phosphate (competitive); Hydroquinone diphosphate (competitive); Resorcinol diphosphate (competitive)
kcat: turnover-numbers of wild-type and mutant enzymes
Source tissue: muscle
Variants: E187Q (K107M, K146M, K229M, K229A and E187Q, have decreased cleavage activity towards D-fructose 1,6-bisphosphate); K107M (K107M, K146M, K229M, K229A and E187Q, have decreased cleavage activity towards D-fructose 1,6-bisphosphate); K146M (K107M, K146M, K229M, K229A and E187Q, have decreased cleavage activity towards D-fructose 1,6-bisphosphate); K229A (K107M, K146M, K229M, K229A and E187Q, have decreased cleavage activity towards D-fructose 1,6-bisphosphate); K229M (K107M, K146M, K229M, K229A and E187Q, have decreased cleavage activity towards D-fructose 1,6-bisphosphate)

Holden, C.P.; Storey, K.B. Purification and characterization of aldolase from the cold hardy insect Epiblema scudderiana: enzyme role in glycerol biosynthesis (1994), Insect Biochem. Mol. Biol., 24, 265-270.
Organisms: Epiblema scudderiana
Natural substrates and products: role in glycerol biosynthesis
Substrates and products: D-fructose 1,6-bisphosphate -> glycerone phosphate + D-glyceraldehyde 3-phosphate
Inhibitors (-): alpha-glycerophosphate; ATP; citrate; phosphate
KM: 0.00113 mM for D-fructose 1,6-bisphosphate (at 33°C); 0.00245 mM for D-fructose 1,6-bisphosphate (5°C)
Source tissue: larva
Subunits: tetramer (4 * 37800, SDS-PAGE)
Molecular weight: 37800 Da (4 * 37800, SDS-PAGE); 160000 Da (gel filtration)
pH optimum: 6 (at 22°C); 6.8 (at 5°C)

Botha, F.C.; O'Kennedy, M.M. Characterization of the cytosolic aldolase from germinating Phaseolus vulgaris seed (1989), J. Plant Physiol., 135, 433-438.
Organisms: Phaseolus vulgaris
Substrates and products: D-fructose 1,6-bisphosphate -> glycerone phosphate + D-glyceraldehyde 3-phosphate
Inhibitors (-): ADP; citrate; phosphoenolpyruvate
KM: 0.000547 mM for D-fructose 1,6-bisphosphate
Specific activity: 29.86 µmol/min/mg
Localisation: cytosol
Source tissue: seed (germinating)
Subunits: x * 40000, cytosolic isoenzyme, SDS-PAGE
Molecular weight: 40000 Da (x * 40000, cytosolic isoenzyme, SDS-PAGE)
pH optimum: 7.4

Gefflaut, T.; Blonski, C.; Perie, J.; Willson, M. Class I aldolases: substrate specificity, mechanism, inhibitors and structural aspects (1995), Prog. Biophys. Mol. Biol., 63, 301-340.
Organisms: Bacteria, Mammalia
Reaction and mechanism: D-fructose 1,6-bisphosphate = glycerone phosphate + D-glyceraldehyde 3-phosphate (mechanism and energetic aspects of class I aldolases) [Mammalia, Bacteria]
Substrates and products: D-fructose 1,6-bisphosphate -> glycerone phosphate + D-glyceraldehyde 3-phosphate [Mammalia, Bacteria]
Source tissue: brain [Mammalia]; kidney [Mammalia]; liver [Mammalia]; muscle [Mammalia]

Berthiaume, L.; Beaudry, D.; Lazure, C.; Tolan, D.R.; Sygusch, J. Recombinant anaerobic maize aldolase: overexpression, characterization, and metabolic implications (1989), Arch. Biochem. Biophys., 272, 281-289.
Organisms: Zea mays
Reaction and mechanism: D-fructose 1,6-bisphosphate = glycerone phosphate + D-glyceraldehyde 3-phosphate (ordered uni-bi reaction mechanism)
Substrates and products: D-fructose 1,6-bisphosphate -> glycerone phosphate + D-glyceraldehyde 3-phosphate; D-Fructose 1-phosphate -> Glycerone phosphate + D-glyceraldehyde
KM: 0.015 mM for D-fructose 1,6-bisphosphate; 6.1 mM for fructose 1-phosphate
Localisation: cytoplasm
Subunits: tetramer (4 * 38000, SDS-PAGE)
Molecular weight: 38000 Da (4 * 38000, SDS-PAGE); 150000 Da
Cloning: expression in Escherichia coli

Szwergold, B.S.; Ugurbil, K.; Brown, T.R. Properties of fructose-1,6-bisphosphate aldolase from Escherichia coli: an NMR analysis (1995), Arch. Biochem. Biophys., 317, 244-252.
Organisms: Escherichia coli
Reaction and mechanism: D-fructose 1,6-bisphosphate = glycerone phosphate + D-glyceraldehyde 3-phosphate (the enzyme binds and utilizes only the carbonyl forms of fructose 1,6-diphosphate and glycerone phosphate)
Substrates and products: D-fructose 1,6-bisphosphate -> glycerone phosphate + D-glyceraldehyde 3-phosphate; D-Fructose 1-phosphate -> Glycerone phosphate + D-glyceraldehyde (at 3.5% of the activity with fructose 1,6-diphosphate)
Metals and ions: Cd2+ (can partially restore activity of metal depleted enzyme); Mn2+ (can partially restore activity of metal depleted enzyme); Zn2+ (the function appears to be the polarization of the C=O bound of glycerone phosphate. Each subunit of the dimer binds one Zn2+)
Inhibitors (-): 3-phosphoglycerate; diphosphate; EDTA; glyceraldehyde 3-phosphate; glycerone phosphate; Polyphosphate
Thermal stability: 25 °C (3 d, 25% loss of activity)
Storage: -10°C, stable for up to 12 months

Kai, T.; Sugimoto, Y.; Kusakabe, T.; Zhang, R.; Koga, K.; Hori, K. Gene structure and multiple mRNA species of Drosophila melanogaster aldolase generating three isoenzymes with different enzymatic properties (1992), J. Biochem., 112, 677-688.
Organisms: Drosophila melanogaster
Substrates and products: D-fructose 1,6-bisphosphate -> glycerone phosphate + D-glyceraldehyde 3-phosphate
Cloning: 3 isoenzymes: alpha, beta and gamma. Expression in Escherichia coli

Kusakabe, T.; Motoki, K.; Hori, K. Human aldolase C: characterization of the recombinant enzyme expressed in Escherichia coli (1994), J. Biochem., 115, 1172-1177.
Organisms: Homo sapiens, Rattus norvegicus
Substrates and products: D-fructose 1,6-bisphosphate -> glycerone phosphate + D-glyceraldehyde 3-phosphate [Homo sapiens, Rattus norvegicus]; D-Fructose 1-phosphate <=> Glycerone phosphate + D-glyceraldehyde [Rattus norvegicus]; D-Fructose 1-phosphate -> Glycerone phosphate + D-glyceraldehyde (recombinant enzyme: 7.4% of the activity with fructose 1,6-diphosphate) [Homo sapiens]
KM: 0.0027 mM for D-fructose 1,6-bisphosphate (mutant aldolase C Y363S) [Homo sapiens]; 0.0089 mM for D-fructose 1,6-bisphosphate (aldolase C) [Rattus norvegicus]; 0.012 mM for D-fructose 1,6-bisphosphate (aldolase B) [Homo sapiens]; 0.013 mM for D-fructose 1,6-bisphosphate (aldolase C) [Homo sapiens]; 0.052 mM for D-fructose 1,6-bisphosphate (aldolase A) [Homo sapiens]; 1.7 mM for fructose 1-phosphate (mutant aldolase C Y363S) [Homo sapiens]; 3.7 mM for fructose 1-phosphate (aldolase B) [Homo sapiens]; 18 mM for fructose 1-phosphate (aldolase C) [Homo sapiens]; 25 mM for fructose 1-phosphate (aldolase C) [Rattus norvegicus]; 27 mM for fructose 1-phosphate (aldolase A) [Homo sapiens]
kcat: 0.75 s-1 for fructose 1-phosphate (mutant aldolase C Y363S) [Homo sapiens]; 1.28 s-1 for fructose 1-phosphate (aldolase A) [Homo sapiens]; 1.48 s-1 for fructose 1-phosphate (aldolase C) [Homo sapiens]; 2.67 s-1 for fructose 1-phosphate (aldolase C) [Rattus norvegicus]; 2.83 s-1 for D-fructose 1,6-bisphosphate (mutant aldolase C Y363S) [Homo sapiens]; 10.8 s-1 for fructose 1-phosphate (aldolase B) [Homo sapiens]; 12.6 s-1 for D-fructose 1,6-bisphosphate (aldolase C) [Homo sapiens]; 20.1 s-1 for D-fructose 1,6-bisphosphate (aldolase B) [Homo sapiens]; 33 s-1 for D-fructose 1,6-bisphosphate (aldolase C) [Rattus norvegicus]; 59.7 s-1 for D-fructose 1,6-bisphosphate (aldolase A) [Homo sapiens]
Variants: Y363S (Y363S has reduced catalytic activity towards D-fructose 1,6-bisphosphate and fructose 1-phosphate) [Homo sapiens]
pH optimum: 5-9 [Homo sapiens]
pH range: 4-12 (pH 4: about 80% of maximal activity, pH 12: about 75% of maximal activity) [Homo sapiens]
Thermal stability: 50 °C (30 min, about 80% loss of aldolase C activity with fructose 1-phosphate as substrate) [Homo sapiens]; 50 °C (30 min, about 70% loss of aldolase B activity with D-fructose 1,6-bisphosphate as substrate) [Homo sapiens]; 50 °C (30 min, about 5% loss of aldolase A activity with D-fructose 1,6-bisphosphate as substrate) [Homo sapiens]; 50 °C (30 min, about 40% loss of aldolase C activity with D-fructose 1,6-bisphosphate as substrate) [Homo sapiens]; 60 °C (30 min, about 90% loss of aldolase A activity with D-fructose 1,6-bisphosphate as substrate) [Homo sapiens]
Cloning: aldolase C, expression in Escherichia coli [Homo sapiens]

Zhang, R.; Kusakabe, T.; Iwanaga, N.; Sugimoto, Y.; Kondo, K.; Takasaki, Y.; Imai, T.; Yoshida, M.; Hori, K. Lamprey fructose-1,6-bisphosphate aldolase: characterization of the muscle-type and non-muscle-type isozymes (1997), Arch. Biochem. Biophys., 341, 170-176.
Organisms: Lethenteron camtschaticum
Substrates and products: D-fructose 1,6-bisphosphate -> glycerone phosphate + D-glyceraldehyde 3-phosphate; D-Fructose 1-phosphate -> Glycerone phosphate + D-glyceraldehyde (muscle-type enzyme: at 3% of the activity with fructose 1,6-diphosphate); D-Fructose 1-phosphate -> Glycerone phosphate + D-glyceraldehyde (non-muscle-type enzyme: at about 23% of the activity with fructose 1,6-diphosphate)
KM: 0.0048 mM for D-fructose 1,6-bisphosphate (non-muscle-type enzyme); 0.005 mM for D-fructose 1,6-bisphosphate (recombinant non-muscle-type enzyme); 0.016 mM for D-fructose 1,6-bisphosphate (recombinant muscle-type enzyme); 0.018 mM for D-fructose 1,6-bisphosphate (muscle-type enzyme); 8.3 mM for fructose 1-phosphate (recombinant non-muscle-type enzyme); 9.3 mM for fructose 1-phosphate (muscle-type enzyme); 11 mM for fructose 1-phosphate (non-muscle-type enzyme and recombinant muscle-type enzyme)
kcat: 1.38 s-1 for fructose 1-phosphate (muscle-type enzyme); 1.55 s-1 for fructose 1-phosphate (recombinant muscle-type enzyme); 3.6 s-1 for fructose 1-phosphate (non-muscle-type enzyme); 3.65 s-1 for fructose 1-phosphate (recombinant non-muscle-type enzyme); 15.8 s-1 for D-fructose 1,6-bisphosphate (non-muscle-type enzyme); 17.9 s-1 for D-fructose 1,6-bisphosphate (recombinant non-muscle-type enzyme); 46.1 s-1 for D-fructose 1,6-bisphosphate (muscle-type enzyme); 49.3 s-1 for D-fructose 1,6-bisphosphate (recombinant muscle-type enzyme)
Specific activity: 5.92 µmol/min/mg (muscle-type enzyme); 7.01 µmol/min/mg (recombinant non-muscle-type enzyme); 17.27 µmol/min/mg (liver enzyme); 18.5 µmol/min/mg (recombinat muscle-type enzyme)
Source tissue: liver; muscle
Subunits: tetramer (4 * 40000, SDS-PAGE)
Molecular weight: 40000 Da (4 * 40000, SDS-PAGE); 160000 Da (glycerol density gradient centrifugation)
pH optimum: 7.5

Hodgson, R.J.; Plaxton, W.C. Purification and characterization of cytosolic fructose-1,6-bisphosphate aldolase from endosperm of germinated castor oil seeds (1998), Arch. Biochem. Biophys., 355, 189-196.
Organisms: Ricinus communis
Substrates and products: D-fructose 1,6-bisphosphate -> glycerone phosphate + D-glyceraldehyde 3-phosphate; D-Fructose 1-phosphate -> Glycerone phosphate + D-glyceraldehyde; Glycerone phosphate + D-glyceraldehyde 3-phosphate -> D-Fructose 1,6-bisphosphate
Metals and ions: Mg2+ (no effect)
Inhibitors (-): EDTA (insensitive)
KM: 0.00016 mM for D-fructose 1,6-bisphosphate; 2.9 mM for fructose 1-phosphate
Specific activity: 2.5 µmol/min/mg
Source tissue: seed (endosperm)
Subunits: tetramer (4 * 40000, SDS-PAGE)
Molecular weight: 40000 Da (4 * 40000, SDS-PAGE); 160000-175000 Da (gel filtration, multiangle laser light scattering)
pH optimum: 7.2
Thermal stability: 50 °C (5 min, stable); 60 °C (5 min, 22% loss of activity)

Nicholas, P.C. Fructose-1,6-bisphosphate aldolases from guinea-pig cerebral cortex: is the kinetic behaviour a technical artefact (1989), Biochem. Soc. Trans., 17, 574-575.
Organisms: Cavia porcellus
Substrates and products: D-fructose 1,6-bisphosphate -> glycerone phosphate + D-glyceraldehyde 3-phosphate
kcat: Km for fructose 1,6-diphosphate is dependent on the protein concentration in the range 0.01-0.05 mM
Source tissue: cerebral cortex (isoenzyme III, IV, and V)

Doyle, S.A.; Tolan, D.R. Characterization of recombinant human aldolase B and purification by metal chelate chromatography (1995), Biochem. Biophys. Res. Commun., 206, 902-908.
Organisms: Homo sapiens
Substrates and products: D-fructose 1,6-bisphosphate -> glycerone phosphate + D-glyceraldehyde 3-phosphate
KM: 0.0016 mM for D-fructose 1,6-bisphosphate (liver enzyme,); 0.0035 mM for D-fructose 1,6-bisphosphate (recombinant enzyme); 1.1 mM for fructose 1-phosphate (recombinant enzyme); 2.3 mM for fructose 1-phosphate (liver enzyme)
Source tissue: liver
Subunits: tetramer (4 * 38000, recombinant aldolase A and liver enzyme, SDS-PAGE)
Molecular weight: 38000 Da (4 * 38000, recombinant aldolase A and liver enzyme, SDS-PAGE); 120000 Da (liver enzyme, gel filtration); 170000 Da (recombinant aldolase B, gel filtration)
Purification: recombinant aldolase B and liver enzyme

Ferroni, E.L. Slow reversible inhibition of rabbit muscle aldolase by D-erythrulose 1-phosphate (1991), Biochem. Biophys. Res. Commun., 176, 511-516.
Organisms: Oryctolagus cuniculus
Substrates and products: D-fructose 1,6-bisphosphate -> glycerone phosphate + D-glyceraldehyde 3-phosphate
Inhibitors (-): D-erythrulose 1-phosphate (slow reversible)
Source tissue: muscle

Nakagawa, T.; Nagayama, F. Enzymatic properties of fish muscle aldolase (1989), Comp. Biochem. Physiol. B, 92, 405-410.
Organisms: Cyprinus carpio, Pagrus major, Scomber japonicus
Substrates and products: D-fructose 1,6-bisphosphate -> glycerone phosphate + D-glyceraldehyde 3-phosphate [Pagrus major, Scomber japonicus, Cyprinus carpio]
Inhibitors (-): ADP [Cyprinus carpio, Pagrus major, Scomber japonicus]; AMP [Cyprinus carpio, Pagrus major, Scomber japonicus]; ATP [Cyprinus carpio, Pagrus major, Scomber japonicus]; Cu2+ [Cyprinus carpio, Pagrus major, Scomber japonicus]
KM: 0.025 mM for D-fructose 1,6-bisphosphate [Pagrus major]; 0.074 mM for D-fructose 1,6-bisphosphate [Scomber japonicus]; 0.1 mM for D-fructose 1,6-bisphosphate [Cyprinus carpio]
Source tissue: muscle [Pagrus major, Scomber japonicus, Cyprinus carpio]
Subunits: tetramer (4 * 40000, SDS-PAGE) [Pagrus major, Scomber japonicus, Cyprinus carpio]
Molecular weight: 40000 Da (4 * 40000, SDS-PAGE) [Pagrus major, Scomber japonicus, Cyprinus carpio]
pH optimum: 6.8-7.8 [Pagrus major, Scomber japonicus, Cyprinus carpio]; 7 [Pagrus major]; 7.4 [Scomber japonicus]; 7.4-7.8 [Cyprinus carpio]
Thermal stability: 50 °C (8 min, 50% loss of activity) [Pagrus major]; 50 °C (14 min, 50% loss of activity) [Scomber japonicus]; 50 °C (23 min, 50% loss of activity) [Cyprinus carpio]

Hall, D.R.; Leonard, G.A.; Reed, C.D.; Watt, C.I.; Berry, A.; Hunter, W.N. The crystal structure of Escherichia coli class II fructose-1,6-bisphosphate aldolase in complex with phosphoglycolohydroxamate reveals details of mechanism and specificity (1999), J. Mol. Biol., 287, 383-394.
Organisms: Escherichia coli
Protein: fbaA (P0AB71)
Substrates and products: D-fructose 1,6-bisphosphate -> glycerone phosphate + D-glyceraldehyde 3-phosphate
Crystal structure: class II aldolase in complex with phosphoglycolohydroxamate

Pelzer-Reith, B.; Wiegand, S.; Scharrenberger, C. Plastid class I and cytosol class II aldolase of Euglena gracilis (1994), Plant Physiol., 106, 1137-1144.
Organisms: Euglena gracilis
Substrates and products: D-fructose 1,6-bisphosphate -> glycerone phosphate + D-glyceraldehyde 3-phosphate
Metals and ions: Co2+ (restores activity after EDTA treatment); K+ (enhances activity of aldolase II); Mn2+ (restores activity after EDTA treatment); Na+ (enhances activity of aldolase II); Rb+ (enhances activity of aldolase II)
Inhibitors (-): Cu2+ (complete inhibition of aldolase II above 0.5 mM); Cys (inhibits aldolase II above 0.8 mM); Zn2+ (complete inhibition of aldolase II above 0.5 mM)
KM: 0.012 mM for D-fructose 1,6-bisphosphate (aldolase I); 0.175 mM for D-fructose 1,6-bisphosphate (aldolase II)
Specific activity: 20 µmol/min/mg (class I aldolase); 22 µmol/min/mg (class II aldolase)
Localisation: cytosol (class II aldolase); plastid (class I aldolase)
Subunits: dimer (2 * 38500, SDS-PAGE); tetramer (4 * 40000, class I aldolase, SDS-PAGE)
Molecular weight: 38500 Da (2 * 38500, SDS-PAGE); 40000 Da (4 * 40000, class I aldolase, SDS-PAGE); 80000 Da (aldolase II, gel filtration); 160000 Da (class I aldolase, gel filtration)
pH optimum: 6.5-9 (aldolase I); 7.5
Purification: class I aldolase and class II aldolase

El-Dabaa, E.; El-Sayed, A.; Karim, A.M.; Eldesoky, H.M.; Fahim, F.A.; LoVerde, P.T.; Saber, M.A. Cloning and characterization of Schistosoma mansoni fructose-1,6-bisphosphate aldolase isoenzyme (1998), J. Parasitol., 84, 954-960.
Organisms: Schistosoma mansoni
Substrates and products: D-fructose 1,6-bisphosphate -> glycerone phosphate + D-glyceraldehyde 3-phosphate
Purification: recombinant enzyme

Callens, M.; Kuntz, D.A.; Opperdoes, F.R. Kinetic properties of fructose bisphosphate aldolase from rabbit muscle and Staphylococcus aureus (1991), Mol. Biochem. Parasitol., 47, 1-10.
Organisms: Oryctolagus cuniculus, Staphylococcus aureus, Trypanosoma brucei
Substrates and products: D-fructose 1,6-bisphosphate -> glycerone phosphate + D-glyceraldehyde 3-phosphate [Staphylococcus aureus, Oryctolagus cuniculus, Trypanosoma brucei]; D-Fructose 1-phosphate -> Glycerone phosphate + D-glyceraldehyde [Staphylococcus aureus, Oryctolagus cuniculus, Trypanosoma brucei]
Inhibitors (-): diphosphate [Trypanosoma brucei]; phosphate [Trypanosoma brucei]
KM: 0.0088 mM for D-fructose 1,6-bisphosphate (pH 7.6) [Oryctolagus cuniculus]; 0.0092 mM for D-fructose 1,6-bisphosphate (pH 7.6, native enzyme) [Trypanosoma brucei]; 0.0138 mM for D-fructose 1,6-bisphosphate (pH 7.6) [Oryctolagus cuniculus]; 0.0401 mM for D-fructose 1,6-bisphosphate (pH 9.3) [Staphylococcus aureus]; 0.0459 mM for D-fructose 1,6-bisphosphate (pH 5.5) [Oryctolagus cuniculus]; 0.0552 mM for D-fructose 1,6-bisphosphate (pH 9.3) [Oryctolagus cuniculus]; 0.0656 mM for D-fructose 1,6-bisphosphate (pH 5.5) [Staphylococcus aureus]; 0.0728 mM for D-fructose 1,6-bisphosphate (pH 5.5) [Trypanosoma brucei]; 0.0777 mM for D-fructose 1,6-bisphosphate (pH 9.2) [Trypanosoma brucei]; 1.6 mM for fructose 1-phosphate (pH 5.5) [Oryctolagus cuniculus]; 1.9 mM for fructose 1-phosphate (pH 5.5) [Trypanosoma brucei]; 3.8 mM for fructose 1-phosphate (pH 5.5) [Staphylococcus aureus]; 5.3 mM for fructose 1-phosphate (pH 7.6) [Oryctolagus cuniculus]; 6.2 mM for fructose 1-phosphate (pH 7.6) [Trypanosoma brucei]; 9 mM for fructose 1-phosphate (pH 9.2) [Trypanosoma brucei]; 11 mM for fructose 1-phosphate (pH 9.3) [Oryctolagus cuniculus]; 11.3 mM for fructose 1-phosphate (pH 7.6) [Staphylococcus aureus]; 18 mM for fructose 1-phosphate (pH 9.3) [Staphylococcus aureus]
kcat: 0.167 s-1 for fructose 1-phosphate (pH 9.3) [Oryctolagus cuniculus]; 0.183 s-1 for fructose 1-phosphate (pH 5.5) [Oryctolagus cuniculus]; 0.267 s-1 for fructose 1-phosphate (pH 7.6) [Oryctolagus cuniculus]; 0.45 s-1 for fructose 1-phosphate (pH 5.5) [Staphylococcus aureus]; 0.583 s-1 for fructose 1-phosphate (pH 9.3) [Staphylococcus aureus]; 1.05 s-1 for fructose 1-phosphate (pH 7.6) [Staphylococcus aureus]; 1.13 s-1 for fructose 1-phosphate (pH 5.5) [Trypanosoma brucei]; 1.27 s-1 for fructose 1-phosphate (pH 9.2) [Trypanosoma brucei]; 1.63 s-1 for D-fructose 1,6-bisphosphate (pH 5.5) [Oryctolagus cuniculus]; 1.7 s-1 for fructose 1-phosphate (pH 7.6) [Trypanosoma brucei]; 4.02 s-1 for D-fructose 1,6-bisphosphate (pH 9.3) [Oryctolagus cuniculus]; 5.03 s-1 for D-fructose 1,6-bisphosphate (pH 5.5) [Trypanosoma brucei]; 5.28 s-1 for D-fructose 1,6-bisphosphate (pH 9.2) [Trypanosoma brucei]; 5.47 s-1 for D-fructose 1,6-bisphosphate (pH 7.6) [Oryctolagus cuniculus]; 7.5 s-1 for D-fructose 1,6-bisphosphate (pH 9.3) [Staphylococcus aureus]; 7.87 s-1 for D-fructose 1,6-bisphosphate (pH 5.5) [Staphylococcus aureus]; 10.3 s-1 for D-fructose 1,6-bisphosphate (pH 7.6, native enzyme) [Trypanosoma brucei]; 13.9 s-1 for D-fructose 1,6-bisphosphate (pH 7.6) [Staphylococcus aureus]
Source tissue: muscle [Oryctolagus cuniculus]

D๖beli, H.; Trzeciak, A.; Gillessen, A.; Matile, H.; Srivastava, I.K.; Perrin, L.H.; Jakob, P.E.; Certa, U. Expression, purification, biochemical characterization and inhibition of recombinant Plasmodium falciparum aldolase (1990), Mol. Biochem. Parasitol., 41, 259-268.
Organisms: Plasmodium falciparum
Substrates and products: D-fructose 1,6-bisphosphate -> glycerone phosphate + D-glyceraldehyde 3-phosphate
Inhibitors (-): peptides; suramin
Cloning: expression in Escherichia coli

Kusakabe, T.; Motoki, K.; Sugimoto, Y.; Takasaki, Y.; Hori, K. Human aldolase B: liver-specific properties of the isoenzyme depend on type B isozyme group-specific sequences (1994), Protein Eng., 7, 1387-1393.
Organisms: Homo sapiens
Substrates and products: D-fructose 1,6-bisphosphate -> glycerone phosphate + D-glyceraldehyde 3-phosphate
KM: Km-values of chimeric enzymes between two human aldolases A, B, or C
kcat: turnover-numbers of chimeric enzymes between two human aldolases A, B, or C
Variants: chimeric enzymes between two human aldolases A, B, or C with different catalytic properties
Purification: normal and chimeric enzymes

Chevalier, N.; Callens, M.; Michels, P.A.M. High-level expression of Trypanosoma brucei fructose 1,6-bisphosphate aldolase in Escherichia coli and purification of the enzyme (1995), Protein Expr. Purif., 6, 39-44.
Organisms: Trypanosoma brucei
Substrates and products: D-fructose 1,6-bisphosphate -> glycerone phosphate + D-glyceraldehyde 3-phosphate
KM: 0.0092 mM for D-fructose 1,6-bisphosphate (pH 7.6, native enzyme); 0.0168 mM for D-fructose 1,6-bisphosphate (pH 7.6, recombinant enzyme)
kcat: 10.3 s-1 for D-fructose 1,6-bisphosphate (pH 7.6, native enzyme); 10.9 s-1 for D-fructose 1,6-bisphosphate (pH 7.6, recombinant enzyme)
Localisation: glycosome
pH range: 5.5-9.3 (more than 50% of optimal activity in the range, recombinant enzyme)
pH stability: 5.4-9.4 (25°C, 22 h, enzyme concentration: 0.27 mg/ml, less than 30% loss of activity, recombinant enzyme)
Cloning: overexpression in Escherichia coli
Purification: recombinant enzyme

Keaton, A.; Gunasekaran, M. Purification and properties of fructose 1,6-biphosphate aldolase from Nocardia asteroides (1993), Biomed. Lett., 48, 247-254.
Organisms: Nocardia asteroides
Substrates and products: D-fructose 1,6-bisphosphate -> glycerone phosphate + D-glyceraldehyde 3-phosphate
Metals and ions: Ca2+ (activates); Co2+ (activates); Mg2+ (activates); Mn2+ (activates); Zn2+ (activates)
KM: 1.8 mM for D-fructose 1,6-bisphosphate
Specific activity: 568 µmol/min/mg
Subunits: tetramer (4 * 40000, SDS-PAGE)
Molecular weight: 40000 Da (4 * 40000, SDS-PAGE); 165000 Da (gel filtration)
pH optimum: 8.6
Temperature optimum: 40 °C
Temperature range: 25-60 °C (about 40% of maximal activity at 25°C and 60°C)

Brockamp, H.P.; Kula, M.R. Purification and characterization of a class I fructose 1,6-bisphosphate aldolase from Staphylococcus carnosus (1990), Appl. Microbiol., 34, 287-291.
Organisms: Staphylococcus carnosus
Substrates and products: D-fructose 1,6-bisphosphate -> glycerone phosphate + D-glyceraldehyde 3-phosphate; D-Fructose 1-phosphate -> Glycerone phosphate + D-glyceraldehyde
Inhibitors (-): glycerone phosphate (inhibition in presence of glycerone phosphate and NaBH4); NaBH4 (inhibition in presence of glycerone phosphate and NaBH4)
KM: 0.022 mM for D-fructose 1,6-bisphosphate; 18.8 mM for fructose 1-phosphate
Subunits: monomer (1 * 33000, SDS-PAGE)
Molecular weight: 33000 Da (gel filtration)
pH optimum: 6.5-9
Thermal stability: 60 °C (pH 7.5, less than 30% loss of activity); 100 °C (complete inactivation after more than 90 min)

Moorhead, G.B.G.; Plaxton, W.C. Purification and characterization of cytosolic aldolase from carrot storage root (1990), Biochem. J., 269, 133-139.
Organisms: Daucus carota
Substrates and products: D-fructose 1,6-bisphosphate -> glycerone phosphate + D-glyceraldehyde 3-phosphate; sedoheptulose 1,7-bisphosphate -> glycerone phosphate + D-erythrose 4-phosphate
Inhibitors (-): 6-phosphogluconate; AMP (MgAMP); glucose 1-phosphate; phosphoenolpyruvate (mixed-type inhibitor); ribose 5-phosphate
KM: 0.006 mM for D-fructose 1,6-bisphosphate; 0.006 mM for sedoheptulose 1,7-diphosphate
kcat: 25.2 s-1 for sedoheptulose 1,7-diphosphate; 64.5 s-1 for D-fructose 1,6-bisphosphate
Localisation: cytosol
Source tissue: root (storage root)
Subunits: tetramer (4 * 40000, SDS-PAGE)
Molecular weight: 40000 Da (4 * 40000, SDS-PAGE); 159000 Da (gel filtration)
Thermal stability: 50 °C (8 min, 5% loss of activity); 55 °C (3 min, 33% loss of activity); 60 °C (3 min, 50% loss of activity)

De Montigny, C.; Sygusch, J. Functional characterization of an extreme thermophilic class II fructose-1,6-bisphosphate aldolase (1996), Eur. J. Biochem., 241, 243-248.
Organisms: Thermus aquaticus
Substrates and products: D-fructose 1,6-bisphosphate -> glycerone phosphate + D-glyceraldehyde 3-phosphate
Metals and ions: Co2+ (activates); Fe2+ (activates); Zn2+ (activates)
Activators (+): ethanol (10% w/v, increases activity by 24%); Nonidet-P40 (0.5% w/v, enhances activity by 34%); Triton X-100 (0.5% w/v, enhances activity by 31%); Tween 20 (0.5% w/v, enhances activity by 88%); Tween 80 (0.5% w/v, enhances activity by 39%)
Inhibitors (-): butanol; EDTA; Propanol
Specific activity: 160 µmol/min/mg
Subunits: tetramer (4 * 34000, SDS-PAGE)
Molecular weight: 34000 Da (4 * 34000, SDS-PAGE); 165000 Da
pH optimum: 6.5
Thermal stability: 10% w/v ethanol results in 2fold reduction in thermal stability; 80 °C (2 h, stable); 90 °C (2 h, stable); 90-93 °C (half-life: 2 h); 95 °C (half-life: 46 min); 97 °C (1 h, 80% loss of activity. Half-life: 16 min)
Stability: 10% w/v ethanol results in 2fold reduction in thermal stability

Kwiatkowska, D.; Modrzycka, T.; Sidorowicz, A. Inhibition of fructose diphosphate aldolase by phosphatidylserine liposomes (1994), Gen. Physiol. Biophys., 13, 425-431.
Organisms: Oryctolagus cuniculus
Substrates and products: D-fructose 1,6-bisphosphate -> glycerone phosphate + D-glyceraldehyde 3-phosphate
Inhibitors (-): phosphatidylserine
Source tissue: muscle

Dalby, A.; Dauter, Z.; Littlechild, J.A. Crystal structure of human muscle aldolase complexed with fructose 1,6-bisphosphate: mechanistic implications (1999), Protein Sci., 8, 291-297.
Organisms: Homo sapiens
Reaction and mechanism: D-fructose 1,6-bisphosphate = glycerone phosphate + D-glyceraldehyde 3-phosphate (Schiff base intermediate is formed at the epsilon-amino group of Lys229)
Substrates and products: D-fructose 1,6-bisphosphate -> glycerone phosphate + D-glyceraldehyde 3-phosphate; D-Fructose 1-phosphate -> Glycerone phosphate + D-glyceraldehyde; Glycerone phosphate + D-glyceraldehyde -> Fructose 1-phosphate; Glycerone phosphate + D-glyceraldehyde 3-phosphate -> D-Fructose 1,6-bisphosphate
Source tissue: muscle